SMARCA2/BRM-BAF57-MECP2 complex

Organism: Homo sapiens

Subunits:
Methyl-CpG-binding protein 2 (MECP2, UniProt P51608). Chromosomal protein that binds to methylated DNA. It can bind specifically to a single methyl-CpG pair. It is not influenced by sequences flanking the methyl-CpGs. Mediates transcriptional repression through interaction with histone deacetylase and the corepressor SIN3A. Binds both 5-methylcytosine (5mC) and 5-hydroxymethylcytosine (5hmC)-containing DNA, with a preference for 5-methylcytosine (5mC) (By similarity).
Probable global transcription activator SNF2L2 (SMARCA2, UniProt P51531), EC 3.6.4.-. Transcriptional coactivator cooperating with nuclear hormone receptors to potentiate transcriptional activation. Belongs to the neural progenitors-specific chromatin remodeling complex (npBAF complex) and the neuron-specific chromatin remodeling complex (nBAF complex). During neural development a switch from a stem/progenitor to a postmitotic chromatin remodeling mechanism occurs as neurons exit the cell cycle and become committed to their adult state. The transition from proliferating neural stem/progenitor cells to postmitotic neurons requires a switch in subunit composition of the npBAF and nBAF complexes. As neural progenitors exit mitosis and differentiate into neurons, npBAF complexes which contain ACTL6A/BAF53A and PHF10/BAF45A, are exchanged for homologous alternative ACTL6B/BAF53B and DPF1/BAF45B or DPF3/BAF45C subunits in neuron-specific complexes (nBAF). The npBAF complex is essential for the self-renewal/proliferative capacity of the multipotent neural stem cells. The nBAF complex along with CREST plays a role regulating the activity of genes essential for dendrite growth (By similarity).
SWI/SNF-related matrix-associated actin-dependent regulator of chromatin subfamily E member 1 (SMARCE1, UniProt Q969G3). Involved in transcriptional activation and repression of select genes by chromatin remodeling (alteration of DNA-nucleosome topology). Belongs to the neural progenitors-specific chromatin remodeling complex (npBAF complex) and the neuron-specific chromatin remodeling complex (nBAF complex). During neural development a switch from a stem/progenitor to a post-mitotic chromatin remodeling mechanism occurs as neurons exit the cell cycle and become committed to their adult state. The transition from proliferating neural stem/progenitor cells to post-mitotic neurons requires a switch in subunit composition of the npBAF and nBAF complexes. As neural progenitors exit mitosis and differentiate into neurons, npBAF complexes which contain ACTL6A/BAF53A and PHF10/BAF45A, are exchanged for homologous alternative ACTL6B/BAF53B and DPF1/BAF45B or DPF3/BAF45C subunits in neuron-specific complexes (nBAF). The npBAF complex is essential for the self-renewal/proliferative capacity of the multipotent neural stem cells. The nBAF complex along with CREST plays a role regulating the activity of genes essential for dendrite growth (By similarity). Required for the coactivation of estrogen responsive promoters by Swi/Snf complexes and the SRC/p160 family of histone acetyltransferases (HATs). Also specifically interacts with the CoREST corepressor resulting in repression of neuronal specific gene promoters in non-neuronal cells.